Possible Homo sapiens genes, matched automatically to the figure's text: STAT3, BAD, BAX, ATM

Caption: A model of RSV inhibiting NKTCL cells. We make a hypothesis about the mechanisms of RSV inhibiting NKTCL. RSV inhibits NKTCL cell proliferation, induces cell cycle arrest and apoptosis through down-regulating the activities of AKT and Stat3 and inducing DDR. Down-regulated pAKT leads to up-regulation of pro-apoptotic protein Bad and Bax, which then activate the cleaved caspase-9 and caspase-3, resulting in cell apoptosis via mitochondrial pathway. On the other hand, down-regulated AKT causes p53 activated. By inducing DDR directly or via increasing Zta of EBV, RSV phosphorylates ATM, Chk2 and p53, subsequently inhibits Cyclin A2, which leads to S phase cell cycle arrest. p53 can also up-regulate Bax and Bad and activate caspase cascade, which ultimately leads to apoptosis
Paper: Resveratrol inhibits Extranodal NK/T cell lymphoma through activation of DNA damage response pathway. Xianxian Sui, et al. J Exp Clin Cancer Res. 2017;36:133. PMC5615630, Fig. 7
Pathway figure: RSV inhibiting NKTCL cells
